Organism: Pseudomonas aeruginosa PAO1
Location: Cell inner membrane; Multi-pass membrane protein
General function: Involved in transporter activity
Specific function: High-affinity uptake of adenine

Metabolites:
Adenine; Hydrogen ion

Gene Ontology:
Component: cell part; membrane
Function: transporter activity
Process: establishment of localization; transmembrane transport; transport

Protein: Probable adenine permease PurP (purP, PA4719)